Mechanism action of metformin in metabolic, signaling pathway, and mitochondrial responses
Aerobic Exercise and Metformin: A Dual Approach to Enhancing Glycemic Maintenance in Type 2 Diabetes Mellitus. Zahra Eslami, et al. Chonnam Med J. 2025 Jan;61(1). PMC11821983, F1

Text mining of the figure suggests these Homo sapiens genes: GCG, GLP1R, EHMT1, ZGLP1, MTOR, PRKAA1, PRKAA2, PRKAB1, PRKAB2, PRKAG1, PRKAG2, PRKAG3
